MNXR179615: RXNQT-4148

Reaction: CPDQT-9 (MNXM507107) = 2-carboxy-D-arabinitol (MNXM735142)
Not balanced or not checked.
Compounds:
- CPDQT-9 (MNXM507107; seedM:cpd29745)
- 2-carboxy-D-arabinitol (MNXM735142; chebi:58008), C6H11O7, charge -1, SMILES O=C([O-])[C@@](O)(CO)[C@H](O)[C@H](O)CO

The same reaction in each source database:
- ModelSEED rxn31057 (RXNQT-4148; reac_1267): 2-Carboxy-D-arabinitol = CPDQT-9
